Organisms with evidence: not recorded in this copy
Source: MetaCyc
The source copy stores no step order; order and directions below are inferred from shared metabolites.

Reaction steps:
1. Helicobacter pylori O-antigen + H. pylori core oligosaccharide-lipid A => H. pylori lipopolysaccharide + di-trans,octa-cis-undecaprenyl diphosphate + H+ (EC 2.3.1.-)
   enzyme: O-antigen ligase, gene not recorded
2. reaction without a stored equation

Pathway name: Helicobacter pylori 26695 lipopolysaccharide biosynthesis (final steps)

Identifier: PWY-8421
Pathway class: Lipopolysaccharide Biosynthesis (Final Steps)
Expected taxonomic range: Helicobacter pylori
